Biomass and maintenance functions in Escherichia coli str. K-12 substr. MG1655
Subsystem of iML1515, a genome-scale metabolic model of Escherichia coli str. K-12 substr. MG1655. It holds 4 reactions and 2 genes.

reaction | equation | compartment | EC | gene rule | PMID
ATP maintenance requirement | ATP + H2O -> ADP + H+ + Phosphate | cytosol | 3.6.1.5, 3.6.3.34, 3.6.3.20, 3.6.3.53, 3.6.3.8, 3.6.3.32, 3.6.4.12, 3.6.3.48, 3.6.3.40, 3.6.3.9, 3.6.3.23, 3.6.3.22, 3.6.3.54, 3.6.3.1, 3.6.1.8, 3.6.3.29, 3.6.3.17, 3.6.3.50, 3.6.3.39, 3.6.3.19, 3.6.3.4, 3.6.3.35, 3.6.3.16, 3.6.4.4, 3.6.3.37, 3.6.4.8, 3.6.3.31, 3.6.3.6, 3.6.4.5, 3.6.3.52, 3.6.3.2, 3.6.3.14, 3.6.3.51, 3.6.3.25, 3.6.3.38, 3.6.3.33, 3.6.3.43, 3.6.4.10, 3.6.4.13, 3.6.3.3, 3.6.3.10, 3.6.3.24, 3.6.3.44, 3.6.3.15, 3.6.3.5, 3.6.1.3, 3.6.1.15, 3.6.4.2, 3.6.4.3, 3.6.3.42, 3.6.3.11, 3.6.3.28, 3.6.3.30, 3.6.4.1, 3.6.4.11, 3.6.3.47, 3.6.4.6, 3.6.3.36, 3.6.3.21, 3.6.3.12, 3.6.3.18, 3.6.3.26, 3.6.3.27, 3.6.3.7, 3.6.4.9, 3.6.4.7, 3.6.3.46, 3.6.3.41, 3.6.3.49 | - | -
Nucleoside-triphosphatase (ATP) | ATP + H2O -> ADP + H+ + Phosphate | cytosol | 3.6.1.5, 3.6.3.34, 3.6.3.20, 3.6.3.53, 3.6.3.8, 3.6.3.32, 3.6.4.12, 3.6.3.48, 3.6.3.40, 3.6.3.9, 3.6.3.23, 3.6.3.22, 3.6.3.54, 3.6.3.1, 3.6.1.8, 3.6.3.29, 3.6.3.17, 3.6.3.50, 3.6.3.39, 3.6.3.19, 3.6.3.4, 3.6.3.35, 3.6.3.16, 3.6.4.4, 3.6.3.37, 3.6.4.8, 3.6.3.31, 3.6.3.6, 3.6.4.5, 3.6.3.52, 3.6.3.2, 3.6.3.14, 3.6.3.51, 3.6.3.25, 3.6.3.38, 3.6.3.33, 3.6.3.43, 3.6.4.10, 3.6.4.13, 3.6.3.3, 3.6.3.10, 3.6.3.24, 3.6.3.44, 3.6.3.15, 3.6.3.5, 3.6.1.3, 3.6.1.15, 3.6.4.2, 3.6.4.3, 3.6.3.42, 3.6.3.11, 3.6.3.28, 3.6.3.30, 3.6.4.1, 3.6.4.11, 3.6.3.47, 3.6.4.6, 3.6.3.36, 3.6.3.21, 3.6.3.12, 3.6.3.18, 3.6.3.26, 3.6.3.27, 3.6.3.7, 3.6.4.9, 3.6.4.7, 3.6.3.46, 3.6.3.41, 3.6.3.49 | hscC [b0650] or rsgA [b4161] | -
E. coli biomass objective function (iML1515) - core - with 75.37 GAM estimate | 0.000223 10-Formyltetrahydrofolate [cytosol] + 2.6e-05 [2Fe-2S] iron-sulfur cluster [cytosol] + 0.000223 2-Octaprenyl-6-hydroxyphenol [cytosol] + 0.00026 [4Fe-4S] iron-sulfur cluster [cytosol] + 0.513689 L-Alanine [cytosol] + 0.000223 S-Adenosyl-L-methionine [cytosol] + 0.295792 L-Arginine [cytosol] + 0.241055 L-Asparagine [cytosol] + 0.241055 L-Aspartate [cytosol] + 75.5522 ATP [cytosol] + 2e-06 Biotin [cytosol] + 0.005205 Calcium [cytosol] + 0.005205 Chloride [cytosol] + 0.000576 Coenzyme A [cytosol] + 2.5e-05 Co2+ [cytosol] + 0.133508 CTP [cytosol] + 0.000709 Copper [cytosol] + 0.09158 L-Cysteine [cytosol] + 0.026166 DATP [cytosol] + 0.027017 DCTP [cytosol] + 0.027017 DGTP [cytosol] + 0.026166 DTTP [cytosol] + 0.000223 Flavin adenine dinucleotide oxidized [cytosol] + 0.006715 Fe2+ [cytosol] + 0.007808 Iron (Fe3+) [cytosol] + 0.26316 L-Glutamine [cytosol] + 0.26316 L-Glutamate [cytosol] + 0.612638 Glycine [cytosol] + 0.215096 GTP [cytosol] + 70.0288 H2O [cytosol] + 0.094738 L-Histidine [cytosol] + 0.290529 L-Isoleucine [cytosol] + 0.195193 Potassium [cytosol] + 0.019456 KDO(2)-lipid IV(A) [extracellular space] + 0.450531 L-Leucine [cytosol] + 0.343161 L-Lysine [cytosol] + 0.153686 L-Methionine [cytosol] + 0.008675 Magnesium [cytosol] + 0.000223 5,10-Methylenetetrahydrofolate [cytosol] + 0.000691 Manganese [cytosol] + 7e-06 Molybdate [cytosol] + 0.013894 Two disacharide linked murein units, pentapeptide crosslinked tetrapeptide (A2pm->D-ala) (middle of chain) [periplasm] + 0.001831 Nicotinamide adenine dinucleotide [cytosol] + 0.000447 Nicotinamide adenine dinucleotide phosphate [cytosol] + 0.013013 Ammonium [cytosol] + 0.000323 Nickel [cytosol] + 0.063814 Phosphatidylethanolamine (dihexadecanoyl, n-C16:0) [periplasm] + 0.075214 Phosphatidylethanolamine (dihexadec-9enoyl, n-C16:1) [periplasm] + 0.185265 L-Phenylalanine [cytosol] + 0.000223 Protoheme [cytosol] + 0.221055 L-Proline [cytosol] + 0.000223 Pyridoxal 5'-phosphate [cytosol] + 0.000223 Riboflavin [cytosol] + 0.215792 L-Serine [cytosol] + 0.000223 Siroheme [cytosol] + 0.004338 Sulfate [cytosol] + 9.8e-05 Succinyl-CoA [cytosol] + 0.000223 5,6,7,8-Tetrahydrofolate [cytosol] + 0.000223 Thiamine diphosphate [cytosol] + 0.253687 L-Threonine [cytosol] + 0.056843 L-Tryptophan [cytosol] + 0.137896 L-Tyrosine [cytosol] + 5.5e-05 Undecaprenyl diphosphate [cytosol] + 0.144104 UTP [cytosol] + 0.423162 L-Valine [cytosol] + 0.000341 Zinc [cytosol] -> 75.3772 ADP [cytosol] + 75.3772 H+ [cytosol] + 75.3732 Phosphate [cytosol] + 0.773903 Diphosphate [cytosol] | several | - | - | -
E. coli biomass objective function (iML1515) - WT - with 75.37 GAM estimate | 0.000223 10-Formyltetrahydrofolate [cytosol] + 0.000223 2-Demethylmenaquinol 8 [cytosol] + 2.5e-05 [2Fe-2S] iron-sulfur cluster [cytosol] + 0.000248 [4Fe-4S] iron-sulfur cluster [cytosol] + 0.000223 5-Methyltetrahydrofolate [cytosol] + 0.000279 Acetyl-CoA [cytosol] + 0.000223 Adenosylcobalamin [cytosol] + 0.499149 L-Alanine [cytosol] + 0.000223 S-Adenosyl-L-methionine [cytosol] + 0.28742 L-Arginine [cytosol] + 0.234232 L-Asparagine [cytosol] + 0.234232 L-Aspartate [cytosol] + 75.5522 ATP [cytosol] + 2e-06 Biotin [cytosol] + 0.004952 Calcium [cytosol] + 0.000223 Chorismate [cytosol] + 0.004952 Chloride [cytosol] + 0.002944 Cardiolipin (tetrahexadecanoyl, n-C16:0) [periplasm] + 0.00229 Cardiolipin (tetrahexadec-9-enoyl, n-C16:1) [periplasm] + 0.00118 Cardiolipin (tetraoctadec-11-enoyl, n-C18:1) [periplasm] + 0.000168 Coenzyme A [cytosol] + 2.4e-05 Co2+ [cytosol] + 0.008151 Core oligosaccharide lipid A [extracellular space] + 0.129799 CTP [cytosol] + 0.000674 Copper [cytosol] + 0.088988 L-Cysteine [cytosol] + 0.024805 DATP [cytosol] + 0.025612 DCTP [cytosol] + 0.025612 DGTP [cytosol] + 0.024805 DTTP [cytosol] + 0.000223 Enterochelin [cytosol] + 0.000223 Flavin adenine dinucleotide oxidized [cytosol] + 0.006388 Fe2+ [cytosol] + 0.007428 Iron (Fe3+) [cytosol] + 0.255712 L-Glutamine [cytosol] + 0.255712 L-Glutamate [cytosol] + 0.595297 Glycine [cytosol] + 0.154187 Glycogen [cytosol] + 0.000223 Reduced glutathione [cytosol] + 0.209121 GTP [cytosol] + 70.0288 H2O [cytosol] + 0.000223 Heme O [cytosol] + 0.092056 L-Histidine [cytosol] + 0.282306 L-Isoleucine [cytosol] + 0.18569 Potassium [cytosol] + 0.437778 L-Leucine [cytosol] + 3e-06 Lipoate (protein bound) [cytosol] + 0.333448 L-Lysine [cytosol] + 3.1e-05 Malonyl CoA [cytosol] + 0.149336 L-Methionine [cytosol] + 0.008253 Magnesium [cytosol] + 0.000223 5,10-Methylenetetrahydrofolate [cytosol] + 0.000658 Manganese [cytosol] + 7e-06 Molybdate [cytosol] + 7e-06 Molybdopterin cytosine dinucleotide [cytosol] + 7e-06 Molybdopterin guanine dinucleotide [cytosol] + 0.000223 Menaquinol 8 [cytosol] + 0.001345 Two linked disacharide tripeptide murein units (uncrosslinked, middle of chain) [periplasm] + 0.000605 Two disacharide linked murein units, tripeptide crosslinked tetrapeptide (A2pm->D-ala) (middle of chain) [periplasm] + 0.005381 Two linked disacharide tetrapeptide murein units (uncrosslinked, middle of chain) [periplasm] + 0.005448 Two disacharide linked murein units, tetrapeptide corsslinked tetrapeptide (A2pm->D-ala) (middle of chain) [periplasm] + 0.000673 Three disacharide linked murein units (tetrapeptide crosslinked tetrapeptide (A2pm->D-ala) & tetrapeptide corsslinked tetrapeptide (A2pm->D-ala)) (middle of chain) [periplasm] + 0.001787 Nicotinamide adenine dinucleotide [cytosol] + 4.5e-05 Nicotinamide adenine dinucleotide - reduced [cytosol] + 0.000112 Nicotinamide adenine dinucleotide phosphate [cytosol] + 0.000335 Nicotinamide adenine dinucleotide phosphate - reduced [cytosol] + 0.012379 Ammonium [cytosol] + 0.000307 Nickel [cytosol] + 0.044164 Phosphatidylethanolamine (dihexadecanoyl, n-C16:0) [periplasm] + 0.03435 Phosphatidylethanolamine (dihexadec-9enoyl, n-C16:1) [periplasm] + 0.017704 Phosphatidylethanolamine (dioctadec-11-enoyl, n-C18:1) [periplasm] + 0.010599 Phosphatidylglycerol (dihexadecanoyl, n-C16:0) [periplasm] + 0.008244 Phosphatidylglycerol (dihexadec-9-enoyl, n-C16:1) [periplasm] + 0.004249 Phosphatidylglycerol (dioctadec-11-enoyl, n-C18:1) [periplasm] + 0.180021 L-Phenylalanine [cytosol] + 0.000223 Protoheme [cytosol] + 0.214798 L-Proline [cytosol] + 0.03327 Putrescine [cytosol] + 0.000223 Pyridoxal 5'-phosphate [cytosol] + 0.000223 Ubiquinol-8 [cytosol] + 0.000223 Riboflavin [cytosol] + 0.209684 L-Serine [cytosol] + 0.000223 Siroheme [cytosol] + 0.004126 Sulfate [cytosol] + 0.006744 Spermidine [cytosol] + 9.8e-05 Succinyl-CoA [cytosol] + 0.000223 5,6,7,8-Tetrahydrofolate [cytosol] + 0.000223 Thiamine diphosphate [cytosol] + 0.246506 L-Threonine [cytosol] + 0.055234 L-Tryptophan [cytosol] + 0.133993 L-Tyrosine [cytosol] + 5.5e-05 Undecaprenyl diphosphate [cytosol] + 0.140101 UTP [cytosol] + 0.411184 L-Valine [cytosol] + 0.000324 Zinc [cytosol] -> 75.3772 ADP [cytosol] + 75.3772 H+ [cytosol] + 75.3732 Phosphate [cytosol] + 0.749831 Diphosphate [cytosol] | several | - | - | -